N(alpha)-acetyl-L-alanyl-L-alanyl-L-alanine + H2O = N(alpha)-acetyl-L-alanine + L-alanyl-L-alanine
Rhea reaction RHEA:83511

Left side:
- N(alpha)-acetyl-L-alanyl-L-alanyl-L-alanine [N-acetyl-L-alanyl-L-alanyl-L-alaninate]: CHEBI:233106; formula C11H18N3O5, charge -1; SMILES CC(=O)N[C@@H](C)C(=O)N[C@@H](C)C(=O)N[C@@H](C)C(=O)[O-]
- H2O [water]: CHEBI:15377; formula H2O, charge 0; SMILES O
Right side:
- N(alpha)-acetyl-L-alanine [N-acetyl-L-alaninate]: CHEBI:133520; formula C5H8NO3, charge -1; SMILES CC(=O)N[C@@H](C)C(=O)[O-]
- L-alanyl-L-alanine [Ala-Ala zwitterion]: CHEBI:195181; formula C6H12N2O3, charge 0; SMILES C[C@H]([NH3+])C(=O)N[C@@H](C)C(=O)[O-]
Reaction SMILES (left to right): CC(=O)N[C@@H](C)C(=O)N[C@@H](C)C(=O)N[C@@H](C)C(=O)[O-].[H]O[H]>>CC(=O)N[C@@H](C)C(=O)[O-].C[C@H]([NH3+])C(=O)N[C@@H](C)C(=O)[O-]
Status: approved, chemically balanced.

Enzymes curated in Swiss-Prot (6 proteins, 6 organisms):
- Rattus norvegicus (Rat): Apeh, Acylamino-acid-releasing enzyme (P13676; physiological direction left-to-right; experimental; PMID:15938642)
- Bos taurus (Bovine): APEH, Acylamino-acid-releasing enzyme (P80227; physiological direction left-to-right; by similarity)
- Homo sapiens (Human): APEH, Acylamino-acid-releasing enzyme (P13798; physiological direction left-to-right; by similarity)
- Mus musculus (Mouse): Apeh, Acylamino-acid-releasing enzyme (Q8R146; physiological direction left-to-right; by similarity)
- Oryctolagus cuniculus (Rabbit): APEH, Acylamino-acid-releasing enzyme (P25154; physiological direction left-to-right; by similarity)
- Sus scrofa (Pig): APEH, Acylamino-acid-releasing enzyme (P19205; physiological direction left-to-right; by similarity)

Literature: PMID:15938642
